YNCQ0023W (SGD:S000007319)
GO-CAM causal activity model. Organism: Saccharomyces cerevisiae S288C.

Annotated activities:
- YNCQ0023W acts in mitochondrial translational elongation [curator inference: PMID 9023104]
- YNCQ0023W has triplet codon-amino acid adaptor activity [match to sequence model: PMID 9023104]
Other statements:
- YNCQ0023W (located in mitochondrion) [curator inference: PMID 9023104]